Reaction: 2 Fe(II)-[cytochrome b5] (MNXM1090125) + an N-acylsphing-4-enine (MNXM1364138) + O2 (MNXM735438) = 2 Fe(III)-[cytochrome b5] (MNXM1090126) + a (4E,8E)-4-sphinga-4,8-dienine ceramide (MNXM146246) + 2 H2O (WATER)
Not balanced or not checked.

The same reaction in each source database:
- Rhea: an N-acylsphing-4-enine + 2 Fe(II)-[cytochrome b5] + O2 + 2 H(+) = a (4E,8E)-4-sphinga-4,8-dienine ceramide + 2 Fe(III)-[cytochrome b5] + 2 H2O

Names: sphingolipid 8-(E)-desaturase
EC numbers: 1.14.19.18 (sphingolipid 8-(E)-desaturase)
Source identifiers: Rhea 46280
MetaNetX MNXR168840
